Organism: Homo sapiens

Regulation collected from pathway and interaction resources:
- Binding partners, no direction known: [this gene product] [HINT, HPRD; PMID 3335502]

Intercellular roles and location: intracellular

Target: HIBADH
Identifier: P31937
Protein name: 3-hydroxyisobutyrate dehydrogenase, mitochondrial